Pathway: lipoprotein biosynthesis (signal peptide cleavage)
Organism: Cupriavidus pinatubonensis (strain JMP 134 / LMG 1197) (Cupriavidus necator (strain JMP 134))

Class: Protein modification

Member: Lipoprotein signal peptidase, gene lspA (Reut_A2746), UniProt Q46XM6, EC 3.4.23.36
  Release of signal peptides from bacterial membrane prolipoproteins. Hydrolyzes -Xaa-Yaa-Zaa-|-(S,diacylglyceryl)Cys-, in which Xaa is hydrophobic (preferably Leu), and Yaa (Ala or Ser) and Zaa (Gly or Ala) have small, neutral side chains.
  Location: Cell inner membrane; Multi-pass membrane protein
  Function: This protein specifically catalyzes the removal of signal peptides from prolipoproteins.
  Evidence for the pathway: by sequence model
